TMEM223 (Homo sapiens): relations recorded in Comparative Toxicogenomics Database

TMEM223 is affected by N(alpha)-methyl-L-tryptophan [PMID 31054353]; Vincristine [PMID 23649840]; aristolochic acid A [PMID 33212167]; benzo[a]pyrene diol epoxide I [PMID 20382639]; cobalt dichloride [PMID 19376846, 24386269]; copper(II) sulfate [PMID 19549813]; cyclosporin A [PMID 20106945]; cylindrospermopsin [PMID 24921660]; disodium selenite [PMID 18175754]; ethyl methanesulfonate [PMID 23649840]; methyl methanesulfonate [PMID 23649840]; paracetamol [PMID 21420995, 33387578]; urethane [PMID 28818685].